SBML model, repository sybila/biodivine-boolean-models: Kynurenine pathway (part 1 of 2)

Organism: Homo sapiens


Species
- AHR/L-KYN_complex: symbol csa2; levels 0-1
- PXLP-KYAT1_complex: symbol csa1; levels 0-1; fixed; UniProt Q16773 KYAT1; CHEBI:18405
- NMNAT3:Mg2+_complex: symbol csa3; levels 0-1; fixed; UniProt Q96T66 NMNAT3; CHEBI:18420
- NADK:Zn2+ tetramer_complex: symbol csa17; levels 0-1; fixed; UniProt O95544 NADK; CHEBI:29105
- NMNAT2:Mg2+_complex: symbol csa16; levels 0-1; fixed; UniProt Q9BZQ4 NMNAT2; CHEBI:18420
- RNLS:FAD_complex: symbol csa20; levels 0-1; fixed; UniProt Q5VYX0 RNLS; CHEBI:16238
- PTCS2:celecoxib_complex: symbol csa34; levels 0-1; fixed; UniProt P35354 PTGS2; CHEBI:41423
- Nf-KB Complex_complex: symbol csa36; levels 0-1; UniProt P19838 NFKB1; UniProt Q04206 RELA; UniProt Q00653 NFKB2
- NT5E:Zn2+_complex: symbol csa35; levels 0-1; fixed; UniProt P21589 NT5E; CHEBI:29105
- NMNAT1:Zn2+_complex: symbol csa26; levels 0-1; fixed; UniProt Q9HAN9 NMNAT1; CHEBI:29105
- IDO1_complex: symbol csa39; levels 0-1; UniProt P14902 IDO1
- L-Tryptophan_simple_molecule_Cytosol: symbol sa1; levels 0-1; CHEBI:57912
- L-Tryptophan_simple_molecule_default_compartment: symbol sa2; levels 0-1; fixed; CHEBI:57912
- Epacadostat_drug: symbol sa3; levels 0-1; fixed
- O2_simple_molecule_Cytosol: symbol sa4; levels 0-1; fixed; CHEBI:15379
- IDO1: symbol sa5; levels 0-1; UniProt P14902 IDO1
- IDO2: symbol sa7; levels 0-1; fixed; UniProt Q6ZQW0 IDO2
- SLC36A4: symbol sa8; levels 0-1; fixed; UniProt Q6YBV0 SLC36A4
- H2O_simple_molecule_Cytosol: symbol sa10; levels 0-1; fixed; CHEBI:15377
- NFK_simple_molecule: symbol sa11; levels 0-1; CHEBI:18377
- AP-DOBu_simple_molecule: symbol sa12; levels 0-1; CHEBI:17442
- I3PROPA: symbol sa13; levels 0-1; fixed; CHEBI:43580
- I3LACT: symbol sa14; levels 0-1; fixed; CHEBI:55528
- HCOOH_simple_molecule: symbol sa15; levels 0-1; CHEBI:30751
- L-Phe_simple_molecule: symbol sa16; levels 0-1; fixed; CHEBI:58095
- L-Kynurenine_simple_molecule: symbol sa17; levels 0-1; CHEBI:16946
- AFMID: symbol sa18; levels 0-1; fixed; UniProt Q63HM1 AFMID
- CCBL2: symbol sa19; levels 0-1; fixed; UniProt Q6YP21 KYAT3
- PYR_simple_molecule: symbol sa20; levels 0-1; fixed; CHEBI:15361
- H2O_simple_molecule_Cytosol: symbol sa21; levels 0-1; CHEBI:15377
- O2_simple_molecule_Cytosol: symbol sa22; levels 0-1; fixed; CHEBI:15379
- NADP+_simple_molecule_Cytosol: symbol sa23; levels 0-1; CHEBI:18009
- NADPH_simple_molecule_Cytosol: symbol sa24; levels 0-1; fixed; CHEBI:16474
- H+_ion_Cytosol: symbol sa25; levels 0-1; fixed; CHEBI:15378
- AHR: symbol sa26; levels 0-1; fixed; UniProt P35869 AHR
- H2O_simple_molecule_Cytosol: symbol sa27; levels 0-1; CHEBI:15377
- KYNA_simple_molecule: symbol sa28; levels 0-1; CHEBI:18344
- L-Ala_simple_molecule: symbol sa29; levels 0-1; CHEBI:57972
- HAAO: symbol sa30; levels 0-1; fixed; UniProt P46952 HAAO
- 3HAA_simple_molecule: symbol sa31; levels 0-1; CHEBI:15793
- 3HKYN_simple_molecule: symbol sa32; levels 0-1; CHEBI:17380
- H2O_simple_molecule_Cytosol: symbol sa33; levels 0-1; fixed; CHEBI:15377
- KYNU: symbol sa34; levels 0-1; fixed; UniProt Q16719 KYNU
- Regulatory T-cell generation_phenotype: symbol sa35; levels 0-1; GO:0045066
- H2O_simple_molecule_Cytosol: symbol sa36; levels 0-1; CHEBI:15377
- ACMSD: symbol sa37; levels 0-1; fixed; UniProt Q8TDX5 ACMSD
- ACS_simple_molecule: symbol sa38; levels 0-1; CHEBI:29044
- O2_simple_molecule_Cytosol: symbol sa39; levels 0-1; fixed; CHEBI:15379
- CO2_simple_molecule_Cytosol: symbol sa40; levels 0-1; CHEBI:16526
- QUIN_simple_molecule: symbol sa41; levels 0-1; CHEBI:16675
- H+_ion_Cytosol: symbol sa43; levels 0-1; CHEBI:15378
- NADH_simple_molecule_Cytosol: symbol sa44; levels 0-1; CHEBI:57945
- NAD+_simple_molecule_Cytosol: symbol sa45; levels 0-1; fixed; CHEBI:57540
- H2O_simple_molecule_Cytosol: symbol sa46; levels 0-1; fixed; CHEBI:15377
- 2AMA_simple_molecule: symbol sa47; levels 0-1; CHEBI:15745
- 2AM_simple_molecule: symbol sa49; levels 0-1; CHEBI:16886
- iNOS_rna: symbol sa59; levels 0-1; GeneID 4348; GeneID 4843
- iNOS: symbol sa60; levels 0-1; UniProt P35228 NOS2
- IFN-G: symbol sa62; levels 0-1; fixed; UniProt Q14609
- NO_simple_molecule: symbol sa64; levels 0-1; CHEBI:16480
- IDO1_rna: symbol sa65; levels 0-1; GeneID 3620
- ATP_simple_molecule_Mitochondrial Matrix: symbol sa94; levels 0-1; fixed; CHEBI:30616
- NAMN_simple_molecule_Mitochondrial Matrix: symbol sa95; levels 0-1; fixed; CHEBI:15763
- PPi (3-)_simple_molecule: symbol sa96; levels 0-1; CHEBI:33019
- NAAD_simple_molecule_Mitochondrial Matrix: symbol sa97; levels 0-1; CHEBI:18304
- H+_ion_Mitochondrial Matrix: symbol sa98; levels 0-1; CHEBI:15378
- ADP_simple_molecule_Mitochondrial Matrix: symbol sa99; levels 0-1; CHEBI:456216
- NADPH_simple_molecule_Mitochondrial Matrix: symbol sa100; levels 0-1; CHEBI:16474
- S-NADPHX_simple_molecule: symbol sa101; levels 0-1; CHEBI:64084
- R-NADPHX_simple_molecule: symbol sa102; levels 0-1; fixed; CHEBI:64085
- ATP_simple_molecule_Mitochondrial Matrix: symbol sa103; levels 0-1; fixed; CHEBI:30616
- NADP+_simple_molecule_Mitochondrial Matrix: symbol sa104; levels 0-1; CHEBI:18009
- Pi_simple_molecule: symbol sa105; levels 0-1; CHEBI:18367
- CARKD: symbol sa106; levels 0-1; fixed; UniProt Q8IW45 NAXD
- ATP_simple_molecule_Mitochondrial Matrix: symbol sa107; levels 0-1; fixed; CHEBI:30616
- NAD+_simple_molecule_Mitochondrial Matrix: symbol sa108; levels 0-1; fixed; CHEBI:57540
- PRPP_simple_molecule_Cytosol: symbol sa187; levels 0-1; fixed; CHEBI:17111
- NAPRT1: symbol sa188; levels 0-1; fixed; UniProt Q6XQN6 NAPRT
- NCA_simple_molecule: symbol sa189; levels 0-1; CHEBI:32544
- H+_ion_Cytosol: symbol sa190; levels 0-1; fixed; CHEBI:15378
- Mg2+_ion: symbol sa191; levels 0-1; fixed; CHEBI:18420
- PPi_simple_molecule_Cytosol: symbol sa192; levels 0-1; CHEBI:29888
- PPi_simple_molecule_Cytosol: symbol sa193; levels 0-1; CHEBI:29888
- H2O_simple_molecule_Cytosol: symbol sa194; levels 0-1; CHEBI:15377
- H+_ion_Cytosol: symbol sa195; levels 0-1; fixed; CHEBI:15378
- L-Gln_simple_molecule: symbol sa197; levels 0-1; fixed; CHEBI:58359
- NAMN_simple_molecule_Cytosol: symbol sa199; levels 0-1; CHEBI:15763
- NAAD_simple_molecule_Cytosol: symbol sa200; levels 0-1; CHEBI:18304
- CO2_simple_molecule_Cytosol: symbol sa201; levels 0-1; CHEBI:16526
- PRPP_simple_molecule_Cytosol: symbol sa202; levels 0-1; fixed; CHEBI:17111
- PPi(3-)_simple_molecule_Cytosol: symbol sa203; levels 0-1; CHEBI:33019
- ATP_simple_molecule_Cytosol: symbol sa204; levels 0-1; fixed; CHEBI:30616
- H2O_simple_molecule_Cytosol: symbol sa205; levels 0-1; fixed; CHEBI:15377
- NAMPT: symbol sa206; levels 0-1; fixed; UniProt P43490 NAMPT
- QPRT: symbol sa207; levels 0-1; fixed; UniProt Q15274 QPRT
- NADSYN1: symbol sa208; levels 0-1; fixed; UniProt Q6IA69 NADSYN1
- PARPs: symbol sa209; levels 0-1; fixed; UniProt Q8N5Y8 PARP16; UniProt Q53GL7 PARP10; UniProt Q8IXQ6 PARP9
- PRPP_simple_molecule_Cytosol: symbol sa210; levels 0-1; fixed; CHEBI:17111
- PPi_simple_molecule_Cytosol: symbol sa211; levels 0-1; CHEBI:29888
- L-Glu_simple_molecule: symbol sa212; levels 0-1; CHEBI:29985
- NNMT: symbol sa214; levels 0-1; fixed; UniProt P40261 NNMT
- NMRK2_Cytosol: symbol sa215; levels 0-1; fixed; UniProt Q9NPI5 NMRK2
- AMP_simple_molecule_Cytosol: symbol sa216; levels 0-1; CHEBI:16027
- ADP_simple_molecule_Cytosol: symbol sa217; levels 0-1; CHEBI:456216
- ATP_simple_molecule_Cytosol: symbol sa218; levels 0-1; fixed; CHEBI:30616
- H+_ion_Cytosol: symbol sa219; levels 0-1; CHEBI:15378
- MNA_simple_molecule: symbol sa220; levels 0-1; CHEBI:16797
- NAM_simple_molecule_Cytosol: symbol sa221; levels 0-1; CHEBI:17154
- NAD+_simple_molecule_Cytosol: symbol sa222; levels 0-1; CHEBI:57540
- NMN_simple_molecule_Cytosol: symbol sa223; levels 0-1; CHEBI:14649
- NAR_simple_molecule: symbol sa224; levels 0-1; fixed; CHEBI:58527
- ADP_simple_molecule_Cytosol: symbol sa226; levels 0-1; CHEBI:456216
- ATP_simple_molecule_Cytosol: symbol sa227; levels 0-1; fixed; CHEBI:30616
- PPi(3-)_simple_molecule_Cytosol: symbol sa228; levels 0-1; CHEBI:33019
- ATP_simple_molecule_Cytosol: symbol sa229; levels 0-1; fixed; CHEBI:30616
- AdoHcy_simple_molecule: symbol sa231; levels 0-1; CHEBI:16680
- AdoMet_simple_molecule: symbol sa232; levels 0-1; fixed; CHEBI:15414
- (ADP-D-ribosyl)(n)-acceptor_simple_molecule: symbol sa233; levels 0-1; fixed; CHEBI:133202
- (ADP-D-ribosyl)(n+1)-acceptor_simple_molecule: symbol sa234; levels 0-1; CHEBI:133203
- H+_ion_Cytosol: symbol sa235; levels 0-1; CHEBI:15378
- NMRK1: symbol sa236; levels 0-1; fixed; UniProt Q9NWW6 NMRK1
- NMRK2_Cytosol: symbol sa237; levels 0-1; fixed; UniProt Q9NPI5 NMRK2
- NR_simple_molecule: symbol sa238; levels 0-1; fixed; CHEBI:15927
- ATP_simple_molecule_Cytosol: symbol sa239; levels 0-1; fixed; CHEBI:30616
- ADP_simple_molecule_Cytosol: symbol sa240; levels 0-1; CHEBI:456216
- NADP+_simple_molecule_Cytosol: symbol sa241; levels 0-1; CHEBI:18009
- dh-beta-NAD_simple_molecule: symbol sa249; levels 0-1; fixed; CHEBI:90171; CHEBI:90174
- O2_ion: symbol sa250; levels 0-1; fixed; CHEBI:15379
- H+_ion_default_compartment: symbol sa251; levels 0-1; fixed; CHEBI:15378
- H+_ion_default_compartment: symbol sa252; levels 0-1; CHEBI:15378
- NAM_simple_molecule_default_compartment: symbol sa253; levels 0-1; CHEBI:17154
- H2O2_simple_molecule: symbol sa254; levels 0-1; CHEBI:16240
- H2O_simple_molecule_default_compartment: symbol sa255; levels 0-1; fixed; CHEBI:15377
- NAD+_simple_molecule_default_compartment: symbol sa256; levels 0-1; CHEBI:57540
- H2O_simple_molecule_default_compartment: symbol sa257; levels 0-1; fixed; CHEBI:15377
- ADP-ribose_simple_molecule: symbol sa258; levels 0-1; CHEBI:57967
- Pi_ion_default_compartment: symbol sa259; levels 0-1; CHEBI:18367
- NMN_simple_molecule_default_compartment: symbol sa260; levels 0-1; CHEBI:14649
- H2O_simple_molecule_default_compartment: symbol sa261; levels 0-1; fixed; CHEBI:15377
- Pi_ion_default_compartment: symbol sa262; levels 0-1; CHEBI:18367
- NRNAM_simple_molecule: symbol sa263; levels 0-1; CHEBI:15927
- BST1: symbol sa264; levels 0-1; fixed; UniProt Q10588 BST1
- CD38: symbol sa265; levels 0-1; fixed; UniProt P28907 CD38
- SLC22A13: symbol sa268; levels 0-1; fixed; UniProt Q9Y226 SLC22A13
- SLC5A8: symbol sa269; levels 0-1; fixed; UniProt Q8N695 SLC5A8
- H2O_simple_molecule_Peroxisomal Matrix: symbol sa284; levels 0-1; fixed; CHEBI:15377
- NMNH_simple_molecule: symbol sa285; levels 0-1; CHEBI:74452
- NADH_simple_molecule_Peroxisomal Matrix: symbol sa286; levels 0-1; fixed; CHEBI:57945
- H+_ion_Peroxisomal Matrix: symbol sa287; levels 0-1; CHEBI:15378
- AMP_simple_molecule_Peroxisomal Matrix: symbol sa288; levels 0-1; fixed; CHEBI:16027
- NUDT12: symbol sa289; levels 0-1; fixed; UniProt Q9BQG2 NUDT12
- NAAD_simple_molecule_Nucleoplasm: symbol sa290; levels 0-1; CHEBI:18304
- NAMN_simple_molecule_Nucleoplasm: symbol sa291; levels 0-1; fixed; CHEBI:15763
- PPi(3-)_simple_molecule_Nucleoplasm: symbol sa292; levels 0-1; CHEBI:33019
- ATP_simple_molecule_Nucleoplasm: symbol sa293; levels 0-1; fixed; CHEBI:30616
- PTGS2: symbol sa315; levels 0-1; fixed; UniProt P35354 PTGS2
- PGI2_simple_molecule: symbol sa316; levels 0-1; CHEBI:15552
- PGH2_simple_molecule: symbol sa317; levels 0-1; CHEBI:15554
- H2O_simple_molecule_ER Lumen: symbol sa318; levels 0-1; CHEBI:15377
- H+_ion_ER Lumen: symbol sa319; levels 0-1; fixed; CHEBI:15378
- e-_ion: symbol sa320; levels 0-1; fixed; CHEBI:10545
- PGG2_simple_molecule: symbol sa321; levels 0-1; fixed; CHEBI:27647
- NADK2: symbol sa324; levels 0-1; fixed; UniProt Q4G0N4 NADK2
- APOA1BP: symbol sa329; levels 0-1; fixed; UniProt O95544 NADK
- monocarboxylates transported by SLC5A8_simple_molecule_Cytosol: symbol sa334; levels 0-1
- Na+_ion_default_compartment: symbol sa336; levels 0-1; fixed; CHEBI:29101
- Na+_ion_Cytosol: symbol sa337; levels 0-1; CHEBI:29101
- monocarboxylates transported by SLC5A8_simple_molecule_default_compartment: symbol sa338; levels 0-1; fixed
- PTGIS: symbol sa339; levels 0-1; fixed; UniProt Q16647 PTGIS
- HMOX1_rna: symbol sa341; levels 0-1; GeneID 3162
- Orf3a: symbol sa350; levels 0-1; fixed; UniProt P0DTC3
- HMOX1_Cytosol: symbol sa351; levels 0-1
- HMOX1_Cytosol: symbol sa352; levels 0-1
- H2O_simple_molecule_Cytosol: symbol sa353; levels 0-1; CHEBI:15377
- NADP+_simple_molecule_Cytosol: symbol sa354; levels 0-1; CHEBI:18009
- Heme_simple_molecule: symbol sa355; levels 0-1; fixed; CHEBI:30413
- NADPH_simple_molecule_Cytosol: symbol sa356; levels 0-1; fixed; CHEBI:16474
- Fe2+_ion: symbol sa357; levels 0-1; CHEBI:29033
- O2_simple_molecule_Cytosol: symbol sa358; levels 0-1; fixed; CHEBI:15379
- Biliverdin_simple_molecule: symbol sa361; levels 0-1; CHEBI:17033
- CO_simple_molecule: symbol sa362; levels 0-1; CHEBI:17245
- Effector T-cell apoptosis_phenotype: symbol sa371; levels 0-1; GO:1902483
- CA_simple_molecule: symbol sa373; levels 0-1
- Th1 cell cytokine production_phenotype: symbol sa374; levels 0-1; GO:0035744
- T-cell apoptosis_phenotype: symbol sa375; levels 0-1; GO:0070231
- Dendritic cell maturation_phenotype: symbol sa376; levels 0-1; GO:0097029
- KMO: symbol sa377; levels 0-1; fixed; UniProt O15229 KMO
- L-Arginine_simple_molecule: symbol sa378; levels 0-1; fixed; CHEBI:16467
- NADPH_simple_molecule_Cytosol: symbol sa379; levels 0-1; fixed; CHEBI:16474
- NADP+_simple_molecule_Cytosol: symbol sa380; levels 0-1; CHEBI:18009
- H+_ion_Cytosol: symbol sa381; levels 0-1; CHEBI:15378
- Citrulline_simple_molecule: symbol sa382; levels 0-1; CHEBI:16349
- O2_simple_molecule_Cytosol: symbol sa383; levels 0-1; fixed; CHEBI:15379

Logical rules
- AHR/L-KYN_complex: level 1 if sa17 = 1 and sa26 = 1; otherwise 0
   inputs: L-Kynurenine_simple_molecule (activates), AHR (activates)
   PMID 28673995, PMID 29531094, PMID 23123095, PMID 21041655
- Nf-KB Complex_complex: level 1 if sa362 = 0; otherwise 0
   inputs: CO_simple_molecule (inhibits)
   PMID 15249210
- IDO1_complex: level 1 if sa355 = 1 and sa5 = 1; otherwise 0
   inputs: Heme_simple_molecule (activates), IDO1 (activates)
   PMID 28523098, PMID 29531094, PMID 32292563
- L-Tryptophan_simple_molecule_Cytosol: level 1 if sa2 = 1 and sa8 = 1; otherwise 0
   inputs: L-Tryptophan_simple_molecule_default_compartment (activates), SLC36A4 (activates)
   https://identifiers.org/reactome:R-HSA-8870352.2
- IDO1: level 1 if sa65 = 1; otherwise 0
   inputs: IDO1_rna (activates)
- NFK_simple_molecule: level 1 if sa1 = 1 and sa4 = 1 and sa7 = 1 or sa1 = 1 and sa4 = 1 and csa39 = 1 and sa3 = 0; otherwise 0
   inputs: L-Tryptophan_simple_molecule_Cytosol (activates), O2_simple_molecule_Cytosol (sa4) (activates), IDO2 (activates), IDO1_complex (activates), Epacadostat_drug (inhibits)
   PMID 29531094, PMID 28523098, PMID 30338242, PMID 32292563
   https://identifiers.org/reactome:R-HSA-888614.3 https://identifiers.org/reactome:R-HSA-198563.3
- AP-DOBu_simple_molecule: level 1 if sa17 = 1 and sa20 = 1 and csa1 = 1 and sa13 = 0 and sa16 = 0 and sa14 = 0; otherwise 0
   inputs: L-Kynurenine_simple_molecule (activates), PYR_simple_molecule (activates), PXLP-KYAT1_complex (activates), I3PROPA (inhibits), L-Phe_simple_molecule (inhibits), I3LACT (inhibits)
   https://identifiers.org/reactome:R-HSA-893596.4
- HCOOH_simple_molecule: level 1 if sa11 = 1 and sa10 = 1 and sa18 = 1; otherwise 0
   inputs: NFK_simple_molecule (activates), H2O_simple_molecule_Cytosol (sa10) (activates), AFMID (activates)
   PMID 29531094
   https://identifiers.org/reactome:R-HSA-71189.2
- L-Kynurenine_simple_molecule: level 1 if sa11 = 1 and sa10 = 1 and sa18 = 1; otherwise 0
   inputs: NFK_simple_molecule (activates), H2O_simple_molecule_Cytosol (sa10) (activates), AFMID (activates)
   PMID 29531094
   https://identifiers.org/reactome:R-HSA-71189.2
- H2O_simple_molecule_Cytosol (sa21): level 1 if sa17 = 1 and sa22 = 1 and sa24 = 1 and sa25 = 1 and sa377 = 1; otherwise 0
   inputs: L-Kynurenine_simple_molecule (activates), O2_simple_molecule_Cytosol (sa22) (activates), NADPH_simple_molecule_Cytosol (sa24) (activates), H+_ion_Cytosol (sa25) (activates), KMO (activates)
   https://identifiers.org/reactome:R-HSA-71200.2
- NADP+_simple_molecule_Cytosol (sa23): level 1 if sa17 = 1 and sa22 = 1 and sa24 = 1 and sa25 = 1 and sa377 = 1; otherwise 0
   inputs: L-Kynurenine_simple_molecule (activates), O2_simple_molecule_Cytosol (sa22) (activates), NADPH_simple_molecule_Cytosol (sa24) (activates), H+_ion_Cytosol (sa25) (activates), KMO (activates)
   https://identifiers.org/reactome:R-HSA-71200.2
- H2O_simple_molecule_Cytosol (sa27): level 1 if sa12 = 1; otherwise 0
   inputs: AP-DOBu_simple_molecule (activates)
   https://identifiers.org/reactome:R-HSA-893609.1
- KYNA_simple_molecule: level 1 if sa12 = 1; otherwise 0
   inputs: AP-DOBu_simple_molecule (activates)
   https://identifiers.org/reactome:R-HSA-893609.1
- L-Ala_simple_molecule: level 1 if sa17 = 1 and sa20 = 1 and csa1 = 1 and sa13 = 0 and sa16 = 0 and sa14 = 0 or sa17 = 1 and sa20 = 1 and sa19 = 1 or sa32 = 1 and sa33 = 1 and sa34 = 1; otherwise 0
   inputs: L-Kynurenine_simple_molecule (activates), PYR_simple_molecule (activates), PXLP-KYAT1_complex (activates), I3PROPA (inhibits), L-Phe_simple_molecule (inhibits), I3LACT (inhibits), CCBL2 (activates), 3HKYN_simple_molecule (activates), H2O_simple_molecule_Cytosol (sa33) (activates), KYNU (activates)
   https://identifiers.org/reactome:R-HSA-893596.4 https://identifiers.org/reactome:R-HSA-901097.1 https://identifiers.org/reactome:R-HSA-71217.2
- 3HAA_simple_molecule: level 1 if sa32 = 1 and sa33 = 1 and sa34 = 1; otherwise 0
   inputs: 3HKYN_simple_molecule (activates), H2O_simple_molecule_Cytosol (sa33) (activates), KYNU (activates)
   https://identifiers.org/reactome:R-HSA-71217.2
- 3HKYN_simple_molecule: level 1 if sa17 = 1 and sa22 = 1 and sa24 = 1 and sa25 = 1 and sa377 = 1; otherwise 0
   inputs: L-Kynurenine_simple_molecule (activates), O2_simple_molecule_Cytosol (sa22) (activates), NADPH_simple_molecule_Cytosol (sa24) (activates), H+_ion_Cytosol (sa25) (activates), KMO (activates)
   https://identifiers.org/reactome:R-HSA-71200.2
- Regulatory T-cell generation_phenotype: level 1 if sa31 = 1 or csa2 = 1; otherwise 0
   inputs: 3HAA_simple_molecule (activates), AHR/L-KYN_complex (activates)
   PMID 23123095, PMID 28673995, PMID 23123095, PMID 21041655
- H2O_simple_molecule_Cytosol (sa36): level 1 if sa38 = 1; otherwise 0
   inputs: ACS_simple_molecule (activates)
   https://identifiers.org/reactome: R-HSA-197187.2
- ACS_simple_molecule: level 1 if sa31 = 1 and sa39 = 1 and sa30 = 1; otherwise 0
   inputs: 3HAA_simple_molecule (activates), O2_simple_molecule_Cytosol (sa39) (activates), HAAO (activates)
   https://identifiers.org/reactome:R-HSA-71218.2
- CO2_simple_molecule_Cytosol (sa40): level 1 if sa38 = 1 and sa37 = 1; otherwise 0
   inputs: ACS_simple_molecule (activates), ACMSD (activates)
   https://identifiers.org/reactome: R-HSA-71223.2
- QUIN_simple_molecule: level 1 if sa38 = 1; otherwise 0
   inputs: ACS_simple_molecule (activates)
   https://identifiers.org/reactome: R-HSA-197187.2
- H+_ion_Cytosol (sa43): level 1 if sa47 = 1 and sa46 = 1 and sa45 = 1; otherwise 0
   inputs: 2AMA_simple_molecule (activates), H2O_simple_molecule_Cytosol (sa46) (activates), NAD+_simple_molecule_Cytosol (sa45) (activates)
   https://identifiers.org/reactome: R-HSA-71239.2
- NADH_simple_molecule_Cytosol: level 1 if sa47 = 1 and sa46 = 1 and sa45 = 1; otherwise 0
   inputs: 2AMA_simple_molecule (activates), H2O_simple_molecule_Cytosol (sa46) (activates), NAD+_simple_molecule_Cytosol (sa45) (activates)
   https://identifiers.org/reactome: R-HSA-71239.2
- 2AMA_simple_molecule: level 1 if sa38 = 1 and sa37 = 1; otherwise 0
   inputs: ACS_simple_molecule (activates), ACMSD (activates)
   https://identifiers.org/reactome: R-HSA-71223.2
- 2AM_simple_molecule: level 1 if sa47 = 1 and sa46 = 1 and sa45 = 1; otherwise 0
   inputs: 2AMA_simple_molecule (activates), H2O_simple_molecule_Cytosol (sa46) (activates), NAD+_simple_molecule_Cytosol (sa45) (activates)
   https://identifiers.org/reactome: R-HSA-71239.2
- iNOS_rna: level 1 if (sa62 = 1 or csa36 = 1) and sa362 = 0; otherwise 0
   inputs: IFN-G (activates), Nf-KB Complex_complex (activates), CO_simple_molecule (inhibits)
   PMID 9126284, PMID 15249210
- iNOS: level 1 if sa59 = 1; otherwise 0
   inputs: iNOS_rna (activates)
- NO_simple_molecule: level 1 if sa378 = 1 and sa379 = 1 and sa383 = 1 and sa60 = 1; otherwise 0
   inputs: L-Arginine_simple_molecule (activates), NADPH_simple_molecule_Cytosol (sa379) (activates), O2_simple_molecule_Cytosol (sa383) (activates), iNOS (activates)
   PMID 15249210, PMID 11463332
- IDO1_rna: level 1 if sa62 = 1 and sa64 = 0; otherwise 0
   inputs: NO_simple_molecule (inhibits), IFN-G (activates)
   PMID 23476103, PMID 15249210, PMID 9126284